Fuentealb2016 - Genome-scale metabolic reconstruction (iPF215) of Piscirickettsia salmonis LF-89 (BioModels MODEL1610250000): biosintesis acido graso
Organism: Piscirickettsia salmonis
12 reactions and 5 genes.

1. trans-Octodec-2-enoyl-ACP:NAD+ oxidoreductase (A-specific) (rxn05464_c0), EC 1.3.1.0
   trans-Octodec-2-enoyl-ACP + H+ (cpd00067_c0_c) + NADH -> NAD + Octodecanoyl-ACP  (cytoplasm)
   Genes: 0000000.0.peg.1837

2. fatty-acid--CoA ligase (tetradecanoate) (rxn05736_c0), EC 6.2.1.3
   H+ (cpd00067_c0_c) + Myristic acid + CoA + ATP -> AMP + PPi (cpd00012_c0_c) + Myristoyl-CoA  (cytoplasm)
   Genes: 0000000.0.peg.1544 and 0000000.0.peg.1650

3. dodecanoyl-[acyl-carrier-protein]:malonyl-[acyl-carrier-protein] (rxn05345_c0), EC 2.3.1.179, 2.3.1.180, 2.3.1.41
   H+ (cpd00067_c0_c) + Dodecanoyl-ACP + Malonyl-acyl-carrierprotein- -> ACP + CO2 (cpd00011_c0_c) + 3-oxotetradecanoyl-acp  (cytoplasm)
   Genes: 0000000.0.peg.354 and 0000000.0.peg.358

4. Decanoyl-[acyl-carrier protein]:malonyl-[acyl-carrier-protein] (rxn05348_c0), EC 2.3.1.179, 2.3.1.180, 2.3.1.41
   H+ (cpd00067_c0_c) + Decanoyl-ACP + Malonyl-acyl-carrierprotein- -> 3-oxododecanoyl-acp + ACP + CO2 (cpd00011_c0_c)  (cytoplasm)
   Genes: 0000000.0.peg.354 and 0000000.0.peg.358

5. butyryl-[acyl-carrier protein]:malonyl-[acyl-carrier-protein] (rxn05346_c0), EC 2.3.1.179, 2.3.1.180, 2.3.1.41
   H+ (cpd00067_c0_c) + Malonyl-acyl-carrierprotein- + Butyryl-ACP -> 3-Oxohexanoyl-[acp] + ACP + CO2 (cpd00011_c0_c)  (cytoplasm)
   Genes: 0000000.0.peg.354 and 0000000.0.peg.358

6. 3-Oxooctodecanoyl-ACP:malonyl-[acyl-carrier-protein] C-acyltransferase (decarboxylating) (rxn05460_c0), EC 2.3.1.0
   H+ (cpd00067_c0_c) + hexadecanoyl-acp + Malonyl-acyl-carrierprotein- -> 3-Oxooctodecanoyl-ACP + ACP + CO2 (cpd00011_c0_c)  (cytoplasm)
   Genes: 0000000.0.peg.354 and 0000000.0.peg.358

7. Acyl-[acyl-carrier-protein]:malonyl-[acyl-carrier-protein] (rxn05347_c0), EC 2.3.1.179, 2.3.1.180, 2.3.1.41
   H+ (cpd00067_c0_c) + Acetyl-ACP + Malonyl-acyl-carrierprotein- -> ACP + Acetoacetyl-ACP + CO2 (cpd00011_c0_c)  (cytoplasm)
   Genes: 0000000.0.peg.354 and 0000000.0.peg.358

8. Tetradecanoyl-[acyl-carrier protein]:malonyl-[acyl-carrier-protein] (rxn05344_c0), EC 2.3.1.179, 2.3.1.180, 2.3.1.41
   H+ (cpd00067_c0_c) + Myristoyl-ACP + Malonyl-acyl-carrierprotein- -> ACP + CO2 (cpd00011_c0_c) + 3-oxohexadecanoyl-acp  (cytoplasm)
   Genes: 0000000.0.peg.354 and 0000000.0.peg.358

9. hexanoyl-[acyl-carrier protein]:malonyl-[acyl-carrier-protein] (rxn05350_c0), EC 2.3.1.179, 2.3.1.180, 2.3.1.41
   H+ (cpd00067_c0_c) + Hexanoyl-ACP + Malonyl-acyl-carrierprotein- -> ACP + CO2 (cpd00011_c0_c) + 3-oxooctanoyl-acp  (cytoplasm)
   Genes: 0000000.0.peg.354 and 0000000.0.peg.358

10. Palmitate:CoA ligase (AMP-forming) (rxn00947_c0), EC 6.2.1.3
   H+ (cpd00067_c0_c) + Palmitate + CoA + ATP -> AMP + PPi (cpd00012_c0_c) + Palmitoyl-CoA  (cytoplasm)
   Genes: 0000000.0.peg.1544 and 0000000.0.peg.1650

11. Octanoyl-[acyl-carrier protein]:malonyl-[acyl-carrier-protein] (rxn05343_c0), EC 2.3.1.179, 2.3.1.180, 2.3.1.41
   H+ (cpd00067_c0_c) + Octanoyl-ACP + Malonyl-acyl-carrierprotein- -> ACP + 3-oxodecanoyl-acp + CO2 (cpd00011_c0_c)  (cytoplasm)
   Genes: 0000000.0.peg.354 and 0000000.0.peg.358

12. fatty-acid--CoA ligase (octadecanoate) (rxn09449_c0), EC 6.2.1.3
   H+ (cpd00067_c0_c) + ocdca + CoA + ATP -> AMP + PPi (cpd00012_c0_c) + strcoa  (cytoplasm)
   Genes: 0000000.0.peg.1544 and 0000000.0.peg.1650

Genes: 0000000.0.peg.1837, 0000000.0.peg.1544, 0000000.0.peg.1650, 0000000.0.peg.354, 0000000.0.peg.358